Ortholog: transient receptor potential cation channel subfamily M member 1
KEGG ortholog K04976
Symbol: TRPM1

[Diseases]
  Congenital stationary night blindness (H00787)
  Chromosome 15q13.3 microdeletion syndrome (H01877)

[Functional classification]
  KEGG Orthology (KO) > Brite Hierarchies > Protein families: signaling and cellular processes > Ion channels
  Ion channels > Voltage-gated cation channels > Transient receptor potential channel (TRP)

[Genes in model organisms]
  Homo sapiens (human): TRPM1
  Mus musculus (house mouse): Trpm1
  Rattus norvegicus (rat): Trpm1

[Cross-references]
  GO: 0005262
  TC: 1.A.4.5.2

[References]
  Koike C et al. TRPM1 is a component of the retinal ON bipolar cell transduction channel in the mGluR6 cascade. Proc Natl Acad Sci U S A 107:332-7 (2010) doi:10.1073/pnas.0912730107
